Interconnected responsible pathways to cause amyloid and tau accumulation
New genetic players in late-onset Alzheimer's disease: Findings of genome-wide association studies. Anamika Misra, et al. Indian J Med Res. 2018 Aug;148(2):135-144. PMC6206761, F2

Interconnected responsible pathways to cause amyloid and tau accumulation. Gene involved in AD pathogenesis can be broadly grouped into 3 categories; immune response (CR1, MS4A, TREM2, CD33, EPHA1), cholesterol metabolism (APOE, CLU, ABCA7), synaptic function (PICALM, CD2AP, BIN1). The cumulative effect of all these genes is manifested through the final common pathway of amyloid and tau cascade.

Text mining of the figure suggests these Homo sapiens genes: APOE, CLU, ABCA7, CR1, PICALM, CD33, CD2AP, TREM2, BIN1, EPHA1
